Automatic matches of the figure's words to Homo sapiens gene names (unchecked): SRF, ELK1, CREBBP, MIR223, TPM2, PTEN, ANXA6, CALD1, SMAD2, SMAD4, FOXH1, NKX2-5, TLN1, SMAD3, SP2, SP1, SP3, GATA4

Caption: Induced regulatory network of smooth muscle cell contraction. Network generated from genes enriched in the smooth muscle contraction pathway together with enriched transcription factors present in their promoters. Shapes: maroon dashed-line border, input elements; octagons, input smooth muscle genes (as proteins); diamonds, input transcription factors (as proteins); triangles, induced elements; light green elements, proteins; light blue, genes; light red, RNA; orange, complexes. Text prefixes: g, gene; p, protein; r, RNA. Lines: light red dashed, protein interaction; light green, gene regulatory interaction; blue, biochemical interaction. Target arrow shapes: arrowhead, activator; open circle, product, half circle, substrate; diamond, enzyme activity; T, suppressor; open square, transcribed product; half arrow/half top, transcription factor binding.
Paper: The Peripheral Blood Transcriptome Is Correlated With PET Measures of Lung Inflammation During Successful Tuberculosis Treatment. Trust Odia, et al. Front Immunol. 2020;11:596173. PMC7902901, F5
Pathway figure: Induced regulatory network of smooth muscle cell contraction
